Organism: Armillaria gallica
EC: 1.-.-.-
Specific function: Cytochrome P450 monooxygenase, part of the gene cluster that mediates the biosynthesis of melleolides, a range of antifungal and phytotoxic polyketide derivatives composed of an orsellinic acid (OA) moiety esterified to various sesquiterpene alcohols (Probable). The first step in melleolides biosynthesis is performed by the delta(6)-protoilludene synthase PRO1 which catalyzes the cyclization of farnesyl diphosphate to protoilludene (PubMed:21148562). The orsellinic acid synthase armB produces OA by condensing acetyl-CoA with 3 malonyl-CoA units in a three-round chain elongation reaction folowed by a C2-C7 ring closure (By similarity). ArmB further catalyzes the trans-esterification of OA to the various sesquiterpene alcohols resulting from the hydroxylation of protoilludene (By similarity). The melleolides cluster also includes 5 cytochrome P450 monooxygenases, 4 NAD(+)-dependent oxidoreductases, one flavin-dependent oxidoreductase, and one O-methyltransferase (By similarity). The cytochrome P450 monooxygenases may be involved in protoilludene hydroxylation to elaborate melleolides with multiple alcohol groups, such as melleolide D, which carries alcohol functionalities at C-4, C-5, C-10, and C-13 (By similarity). The role of the NAD(+)-dependent enzymes remains unknown (By similarity). Numerous melleolides, including arnamial, show 5'-O-methylation of the aromatic moiety which may be catalyzed by the methyltransferase encoded in the cluster (By similarity). The flavin-dependent oxidoreductase might represent the dehydrogenase yielding the aldehyde in position 1 of arnamial and other melleolides (By similarity). Finally, several halogenase localized outside of the cluster, are able to catalyze the transfer of a single chlorine atom to the melleolide backbone, resulting in a 6'-chloromelleolide product (By similarity).
Domains: p450 (PF00067)

Associated metabolites:
Chlorine atom

Gene Ontology:
Cellular component: integral to membrane
Molecular function: iron ion binding; monooxygenase activity; heme binding; oxidoreductase activity, acting on paired donors, with incorporation or reduction of molecular oxygen

References:
PMID 29085064, PMID 21376582, PMID 23864890, PMID 26952552, PMID 27592257, PMID 29614282, PMID 31488037, PMID 21148562, PMID 25746621, PMID 30963893, PMID 31746694

Protein: Cytochrome P450 monooxygenase ARMGADRAFT_974139 (UniProt A0A2H3CNY6, HMDBP12740); also called Melleolide biosynthesis cluster protein ARMGADRAFT_974139